# cadherin EGF LAG seven-pass G-type receptor 3
KEGG ortholog K04602
Symbol: CELSR3

Pathways:
Wnt signaling pathway (map04310)
Cadherin signaling (map04519)

Functional classification:
KEGG Orthology (KO) > Brite Hierarchies > Protein families: metabolism > Peptidases and inhibitors
KEGG Orthology (KO) > Brite Hierarchies > Protein families: signaling and cellular processes > G protein-coupled receptors
KEGG Orthology (KO) > Brite Hierarchies > Protein families: signaling and cellular processes > Cell adhesion molecules
Peptidases and inhibitors > Mixed peptidases > Family P2
G protein-coupled receptors > Adhesion receptor family > Cadherin EGF LAG (CELSR)
Cell adhesion molecules > Cadherins > Major cadherins

Genes in model organisms:
Homo sapiens (human): CELSR3
Mus musculus (house mouse): Celsr3
Rattus norvegicus (rat): Celsr3
Danio rerio (zebrafish): celsr3

References:
Shima Y et al. Opposing roles in neurite growth control by two seven-pass transmembrane cadherins. Nat Neurosci 10:963-9 (2007) doi:10.1038/nn1933
Tissir F et al. Developmental expression profiles of Celsr (Flamingo) genes in the mouse. Mech Dev 112:157-60 (2002) doi:10.1016/S0925-4773(01)00623-2
